Biosynthesis of phaeospelide A in Arthrinium phaeospermum

Organism: Arthrinium phaeospermum (NCBI taxon 112178)
Biosynthetic class: PKS
Locus: QYRS01000001.1, positions 4443220-4453403. Evidence linking the locus to the compound: Heterologous expression
Annotation: completeness unknown, quality questionable.

Compounds
phaeospelide A: SMILES C[C@H]1C[C@@H](O)C[C@@H](O)C/C=C/[C@@H](O)C/C=C/[C@@H](O)C[C@@H](O)C[C@@H](O)C/C=C/C=C/C=C/C=C/C=C/C=C/CCC(=O)O1; database ids npatlas:NPA026785

Genes, in cluster order
apmlB (48 aa, - strand)
apmlA (54 aa, + strand)

References: PMID 31180682, doi:10.1021/acs.orglett.9b01674